Pathway figure: Functional crosstalk between CD36 and CD47 signaling
Paper: CD47 signaling pathways controlling cellular differentiation and responses to stress. David R. Soto-Pantoja, et al. Crit Rev Biochem Mol Biol. ;50(3):212-230. PMC4822708, Fig. 4
Candidate Homo sapiens genes, from OCR of the figure and alias matching: CD47, CD36, SRC

Caption: Functional crosstalk between CD36 and CD47 signaling. In vascular cells ligation of CD36 by amyloid-β or a peptide derived from the type 1 repeats of TSP1 inhibits uptake of free fatty acids via CD36, which regulates eNOS, and inhibits downstream NO/cGMP signaling. The latter pathway requires CD47, but the mechanism remains unclear. One possibility is the lateral association of CD36 with an integrin that also associates with CD47.
